Organism: Homo sapiens
Source: DisGeNet, disease

Members (2):
1. CDKN2A, PTEN

Category: Dysplastic Nevus Syndrome